Organism: Shewanella amazonensis (strain ATCC BAA-1098 / SB2B)

Member: tRNA-cytidine(32) 2-sulfurtransferase, gene ttcA (Sama_1801), UniProt A1S6K0, EC 2.8.1.-
  cytidine(32) in tRNA + S-sulfanyl-L-cysteinyl-[cysteine desulfurase] + AH2 + ATP => 2-thiocytidine(32) in tRNA + L-cysteinyl-[cysteine desulfurase] + A + AMP + diphosphate + H(+) [RHEA:57048]
  Cofactors: Mg(2+), [4Fe-4S] cluster
  Location: Cytoplasm
  Evidence for the pathway: by sequence model

Pathway: tRNA modification in Shewanella amazonensis (strain ATCC BAA-1098 / SB2B).
